Organism: Escherichia coli K-12 MG1655
General function: cellular response to starvation
Specific function: Peptide utilization during carbon starvation.

Gene Ontology:
Function: cellular response to starvation; integral component of membrane; plasma membrane

Protein: Carbon starvation protein A (cstA, b0598, UniProt P15078)